trans-2,3-Dehydroacyl-[acyl-carrier protein] (cpd11728) in ModelSEED biochemistry

formula C3H2OR2S, charge 0, mass 88.0; SMILES *C/C=C/C(=O)SCCNC(=O)CCNC(=O)[C@H](O)C(C)(C)COP(=O)([O-])OC[C@H]([NH2+]*)C(*)=O

Synonyms: CH3(CH2)xCH=CHCO-S-ACP; TRANS-D2-ENOYL-ACP; a trans-2,3-dehydroacyl-[acp]; a trans-2,3-dehydroacyl-[acyl-carrier protein]; a trans-2-enoyl-[acyl-carrier protein]; a trans-delta2-enoyl-acyl-[acp]; alpha,beta-trans-enoyl-ACP; an alpha,beta-a trans-enoyl-[acp]

KEGG C00693; MetaCyc TRANS-D2-ENOYL-ACP

Formed in:
- NAD + Acyl-[acyl-carrier protein] <=> NADH + H+ + trans-2,3-Dehydroacyl-[acyl-carrier protein] (rxn05994, EC 1.3.1.9)
- NADP + Acyl-[acyl-carrier protein] <=> NADPH + H+ + trans-2,3-Dehydroacyl-[acyl-carrier protein] (rxn05995, EC 1.3.1.10, 1.3.1.104)
- (R)-3-Hydroxyacyl-[acyl-carrier protein] <=> H2O + trans-2,3-Dehydroacyl-[acyl-carrier protein] (rxn17757, EC 4.2.1.-)
- NAD + Saturated-Fatty-Acyl-ACPs <=> NADH + H+ + trans-2,3-Dehydroacyl-[acyl-carrier protein] (rxn19651, EC 1.3.1.9, 1.3.1.M3)
- NADP + Saturated-Fatty-Acyl-ACPs <=> NADPH + H+ + trans-2,3-Dehydroacyl-[acyl-carrier protein] (rxn19653, EC 1.3.1.10, 1.3.1.104)